The MmpL3 interactome reveals a complex crosstalk between cell envelope biosynthesis and cell elongation and division in mycobacteria
The MmpL3 interactome reveals a complex crosstalk between cell envelope biosynthesis and cell elongation and division in mycobacteria. Juan Manuel Belardinelli, et al. Sci Rep. 2019;9:10728. PMC6656915, F1

The M. tuberculosis mycolic acid biosynthetic pathway. The C48–C54 meromycolate chain is biosynthesized by FAS-II through the processive addition of multiple malonate units onto C16–C26 precursors generated by FAS-I. The initial substrates of FAS-II are thus medium length keto-acyl-ACP resulting from the condensation by the M. tuberculosis FabH protein of the acyl-CoA products of FAS-I with malonyl-ACP. After reduction by the β-keto-acyl-ACP reductase MabA, dehydration by the (3R)-hydroxyacyl dehydratases HadAB and HadBC, and reduction by the enoyl-CoA reductase InhA, either the β-ketoacyl-ACP synthase KasA or KasB catalyzes the condensation of the resulting product with malonyl-ACP units, thereby initiating the next round of elongation. The products of FAS-II may undergo further elongation and functional modifications of the meromycolic acid chain, catalyzed in part by S-adenosyl methionine-dependent methyltransferases (MmaA1, MmaA2, MmaA3, MmaA4, CmaA1, CmaA2, PcaA, UmaA), prior to the Pks13/FadD32-mediated condensation of the activated α-branch with the meromycolic acid chain to yield the full-size mycolic β-ketoester. Pks13 transfers mycolic β-ketoester to trehalose prior to reduction by the CmrA reductase yielding mature TMM. TmaT acetylates the mycolic acid in TMM prior to its export by MmpL3 and other potential components of a translocation machinery spanning the mycobacterial cell envelope. The mycolyltransferases encoded by fbpA, fbpB and fbpC catalyze the transfer of mycolic acids from TMM to arabinogalactan (AG), or to another TMM molecule generating TDM. Proteins in red font were tested individually for interaction with MmpL3 by BATCH two-hybrid system.

Automatic matches of the figure's words to Homo sapiens gene names (unchecked): INHA, MCAT, NDUFAB1
